ophthalmate biosynthesis

Organisms with evidence: Homo sapiens, Synechocystis sp. PCC 6803, Arabidopsis thaliana
Source: PlantCyc 17.0

Identifier: PWY-8043
Pathway class: Other Biosynthesis
Linked pathways: 2-oxobutanoate -> L-cystathionine + H2O => L-cysteine + 2-oxobutanoate + ammonium
Expected taxonomic range: Eukaryota; Cyanobacteriota
References: PMID 16608839, 13572330, 13522597, 4772629, 5927446, 27827456, 637852, 6721150, 26713511, 29413907, 27426274, 29352090

Summary:
Ophthalmate is a tripeptide analog of glutathione in which the L-cysteine group is replaced by (S)-2-aminobutanoate. It was first discovered during the study of peptides present in calf lens, and was named based on its presence in that tissue [PMID 13471529]. The exact structure was reported in 1958 [PMID 13522597]. The similarity in the structures of ophthalmate and glutathione prompted the suggestion that the two share the same biosynthetic pathway. Indeed, incubation of L-glutamate, (S)-2-aminobutanoate, and glycine in the presence of ATP and lens extract resulted in the biosynthesis of ophthalmate. The authors noted that this process consisted of two enzymatic reactions, and that at least one of the enzymes also participated in glutathione biosynthesis [PMID 13572330]. In a different study of the bovine lens, radioactivity from labeled L-glutamate was found in ophthalmate, supporting the proposed pathway [PMID 4772629]. While both glutathione and ophthalmate are produced by the enzymes, production of the former is usually much more significant. A study with rabbit lens found that the rate of glutathione formation under normal conditions was more than 40 fold higher than that of ophthalmate [PMID 5927446]. In addition to L-glutamate, the second input of the pathway is (S)-2-aminobutanoate. This compound has been shown to be produced from 2-oxobutanoate by a number of aminotransferases, such as aspartate aminotransferase 1 [PMID 27827456]. 2-oxobutanoate is produced by many enzymes, but the main source is belived to be EC 4.4.1.1, cystathionine γ-lyase, which is involved in L-cysteine production [PMID 27827456]. Later studies have shown that production of ophthalmate is not limited to the lens. Studies with mouse have shown synthesis taking place in the liver and the kidney [PMID 637852]. Ophthalmate was also detected in liver and brain of higher animals [PMID 6721150]. More recent work has shown that ophthalmate production is not limited to mammals. It was first discovered that both ophthalmate and norophthalmate form and accumulate in the model cyanobacterium Synechocystis sp. PCC 6803 that has been stressed by glucose [PMID 26713511]. It was later announced that both compounds are produced in all plants [PMID 29413907]. Since conjugation with glutathione is one of the main pathways for the detoxification of reactive metabolites in the liver, depletion of glutathione concentration is a sign of oxidative stress. However, glutathione concentration is difficult to measure directly due to its instability. As the first enzyme of the pathway, EC 6.3.2.2, glutamate—cysteine ligase, is inhibited by glutathione, ophthalmate production is expected to be reversibly correlated to glutathione concentration and thus the serum concentration of ophthalmate has been suggested as a sensitive indicator of hepatic glutathione depletion and oxidative stress [PMID 16608839]. Later work suggested that ophthalmate concentration on its own is not a reliable marker since additional information about the L-methionine status of the system is needed in order to relate it uniquely to the intracellular glutathione concentration. However, when ophthalmate concentration is measured simultaneously with 5-oxo-L-proline concentration, a direct inference of the glutathione concentration can be made [PMID 21888969, 23632663]. An Escherichia coli ΔyggS mutant, which accumulates large amounts of 2-oxobutanoate and (S)-2-aminobutanoate, has been found to produce large amounts of ophthalmate [PMID 27426274]. Further modifications, which included overexpressing gshA and gshB, modifying GshA to avoid inhibition by GSH, and eliminating the catabolic enzyme γ-glutamyltranspeptidase, which can catabolize ophthalmate, resulted in a strain that produces 277 μmol ophthalmate per liter in 24 h [PMID 29352090].

Reactions in order:
1. L-glutamate + 2-oxobutanoate <=> (S)-2-aminobutanoate + 2-oxoglutarate (EC 2.6.1; RXN-20408)
   no enzyme is linked to this step in the database
2. L-glutamate + (S)-2-aminobutanoate + ATP => γ-L-glutamyl-(S)-2-aminobutanoate + ADP + phosphate + H+ (EC 6.3.2.2; RXN-20400)
   no enzyme is linked to this step in the database
3. glycine + γ-L-glutamyl-(S)-2-aminobutanoate + ATP => ophthalmate + ADP + phosphate + H+ (EC 6.3.2.3; RXN-20401)
   no enzyme is linked to this step in the database
